FBRSL1 (Homo sapiens): relations recorded in Comparative Toxicogenomics Database
This database curates links between chemicals and genes. Its gene-to-gene pairs are inferred by rule, often only because both genes are linked to the same chemical, so the cited papers may not show a direct effect.

FBRSL1 has its state changed by AQP7 [PMID 11972053, 32406909]; AQP9 [PMID 11972053, 19341753, 32406909]; AS3MT [PMID 28537708, 32406909]; CTSL [PMID 23968587, 32406909]; GSTO1 [PMID 16930657, 32406909]; PNP [PMID 12928150, 19248796, 32406909]; SLCO1B1 [PMID 16479312, 32406909].
FBRSL1 is affected by 17beta-estradiol [PMID 23019147]; 4,4'-sulfonyldiphenol [PMID 31601247, 31683443]; Arsenic [PMID 25304211]; FR900359 [PMID 37730182]; Resveratrol [PMID 23557933]; aflatoxin B1 [PMID 30157460]; all-trans-retinoic acid [PMID 33167477]; aristolochic acid A [PMID 33212167]; arsenite(3-) [PMID 32406909]; benzo[a]pyrene [PMID 26238291, 27195522, 27901495]; bisphenol A [PMID 31601247]; bisphenol F [PMID 31601247]; butanal [PMID 26079696]; cisplatin [PMID 27594783]; dicrotophos [PMID 28302478]; fulvestrant [PMID 31601247]; hydralazine [PMID 17183730]; ozone [PMID 35430440]; silicon dioxide [PMID 25895662]; sodium arsenite [PMID 29301061]; trichostatin A [PMID 24935251]; valproic acid [PMID 17183730, 19101580, 29154799].
FBRSL1 is in a complex with G3BP1.